MIR553 (Homo sapiens): relations recorded in Comparative Toxicogenomics Database

MIR553 is affected by Lactic Acid [PMID 30851411]; Radon [PMID 23294299].